Trim56: innate immunity interactions
Curated in InnateDB. Organism: Mus musculus.

- TMEM173 interacts with Trim56 (physical association). anti tag coimmunoprecipitation, epithelial cell, embryonic kidney cell line, PMID 21074459